Electrochemical Water Oxidation Mechanisms Involving Macrocyclic Copper(II) Complexes: Ligand Ring Size Effects on Catalytic Cycles
Electrochemical Water Oxidation Mechanisms Involving Macrocyclic Copper(II) Complexes: Ligand Ring Size Effects on Catalytic Cycles. João Pedro C. S. Neves, et al. Chemphyschem. 2025 Dec 10;27(4). PMC12931582, F6

Catalyic cycle of the WO in presence of [Cu(12‐TMC)]2+ depicting the two main pathways through intermediates C (left) and D (right); the latter can be dismembered in two routes which leads to different O—O bond formations (WNA vs IOC mechanisms)
